OR6X1 (olfactory receptor, family 6, subfamily X, member 1)
Signalling relations curated in SPIKE. Organism: Homo sapiens.

Member of: Olfactory receptors-F6 (family)